Hmga1 mouse PMID:22797695
GO-CAM causal activity model. Organism: Mus musculus.
Gene products: Hmga1

Activities:
1. activity of Hmga1 [mutant phenotype: PMID 22797695]
   occurs in: neocortex [PMID 22797695]
   is causally upstream of or within chromatin organization [mutant phenotype: PMID 22797695]
2. activity of Hmga1 [mutant phenotype: PMID 22797695]
   occurs in: neocortex [PMID 22797695]
   is causally upstream of or within neurogenesis [mutant phenotype: PMID 22797695]